EC 5.2.1.B4: 2-methyl-cis-aconitate isomerase (BRENDA)

Protein:
- prpF (Q8EJW4); Shewanella oneidensis [Rocco 2017]

Natural substrates and products:
- (R)-4-methyl-cis-aconitate -> 2-methyl-cis-aconitate (the enzyme is involved in catabolism of propionate via the AcnD-dependent 2-methylcitric acid cycle. The 2-methylcitric acid cycle is a common route of propionate catabolism in microorganisms); Shewanella oneidensis [Rocco 2017]

Substrates and products:
- (R)-4-methyl-cis-aconitate -> 2-methyl-cis-aconitate; Shewanella oneidensis [Rocco 2017]

Function:
- metabolism (the enzyme is involved in catabolism of propionate via the AcnD-dependent 2-methylcitric acid cycle. The 2-methylcitric acid cycle is a common route of propionate catabolism in microorganisms); Shewanella oneidensis [Rocco 2017]

Variants:
- C107A (protein containing the C107A substitution is not overproduced and could not be purified); Shewanella oneidensis [Rocco 2017]
- C107S (inactive mutant enzyme); Shewanella oneidensis [Rocco 2017]
- K73A (protein containing the K73A substitution is not overproduced and could not be purified); Shewanella oneidensis [Rocco 2017]

Crystal structure:
- hanging drop vapor diffusion method, high-resolution three-dimensional crystal structures of mutant enzyme K73E in complex with trans-aconitate or malonate provides insights into the mechanism of catalysis of the wild-type protein; Shewanella oneidensis [Rocco 2017]

Names used:
- 2-methyl-aconitate isomerase; Shewanella oneidensis [Rocco 2017]
- PrpF protein; Shewanella oneidensis [Rocco 2017]

References:
[Rocco 2017] Rocco, C.J.; Wetterhorn, K.M.; Garvey, G.S.; Rayment, I.; Escalante-Semerena, J.C. The PrpF protein of Shewanella oneidensis MR-1 catalyzes the isomerization of 2-methyl-cis-aconitate during the catabolism of propionate via the AcnD-dependent 2-methylcitric acid cycle (2017), PLoS ONE, 12, e0188130 .